an L-polyhomomethionine + reduced [NADPH--hemoprotein reductase] + O2 = an L-N-hydroxypolyhomomethionine + oxidized [NADPH--hemoprotein reductase] + H2O + 2 H(+)
Rhea reaction RHEA:24320

Left side:
- an L-polyhomomethionine: POLYMER:13111; formula C5H11NO2S(CH2)n, charge (0)(0)n; polymer of CHEBI:134631
- reduced [NADPH--hemoprotein reductase]: GENERIC:11964; reactive part FMNH2 (CHEBI:57618)
- O2 [dioxygen]: CHEBI:15379; formula O2, charge 0; SMILES O=O
Right side:
- an L-N-hydroxypolyhomomethionine: POLYMER:13112; formula C5H10NO3S(CH2)n, charge (-1)(0)n; polymer of CHEBI:134660
- oxidized [NADPH--hemoprotein reductase]: GENERIC:11965; reactive part FMN (CHEBI:58210)
- H2O [water]: CHEBI:15377; formula H2O, charge 0; SMILES O
- 2 x H(+) [hydron]: CHEBI:15378; formula H, charge 1; SMILES [H+]
Status: approved, chemically balanced.
Cross-references: MetaCyc RXN-18172; KEGG R11647
Comment: RHEA:24320 part of RHEA:51972
General form of 5 reaction(s):
- L-dihomomethionine + reduced [NADPH--hemoprotein reductase] + O2 = N-hydroxy-L-dihomomethionine + oxidized [NADPH--hemoprotein reductase] + H2O + 2 H(+) (RHEA:25682)
- L-trihomomethionine + reduced [NADPH--hemoprotein reductase] + O2 = N-hydroxy-L-trihomomethionine + oxidized [NADPH--hemoprotein reductase] + H2O + 2 H(+) (RHEA:25711)
- L-tetrahomomethionine + reduced [NADPH--hemoprotein reductase] + O2 = N-hydroxy-L-tetrahomomethionine + oxidized [NADPH--hemoprotein reductase] + H2O + 2 H(+) (RHEA:25723)
- L-pentahomomethionine + reduced [NADPH--hemoprotein reductase] + O2 = N-hydroxy-L-pentahomomethionine + oxidized [NADPH--hemoprotein reductase] + H2O + 2 H(+) (RHEA:25735)
- L-hexahomomethionine + reduced [NADPH--hemoprotein reductase] + O2 = N-hydroxy-L-hexahomomethionine + oxidized [NADPH--hemoprotein reductase] + H2O + 2 H(+) (RHEA:25747)

Literature: PMID:12609033, PMID:11133994
